ATN1 (Homo sapiens): relations recorded in Comparative Toxicogenomics Database
This database curates links between chemicals and genes. Its gene-to-gene pairs are inferred by rule, often only because both genes are linked to the same chemical, so the cited papers may not show a direct effect.

ATN1 has its expression controlled by NAT10 [PMID 35877022].
ATN1 is affected by (-)-epigallocatechin 3-gallate [PMID 22079256]; 3,3',5,5'-tetrabromobisphenol A [PMID 33476716]; Arsenic Trioxide [PMID 28318385]; CGP 52608 [PMID 28238834]; FR900359 [PMID 37730182]; N(alpha)-methyl-L-tryptophan [PMID 31054353]; aflatoxin B1 [PMID 27153756]; benzo[a]pyrene [PMID 27901495]; bisphenol A [PMID 31601247]; bisphenol F [PMID 31601247]; butanal [PMID 26079696]; cadmium atom [PMID 35301059]; caffeine [PMID 35688186]; coumarin [PMID 35688186]; cytarabine [PMID 21198554]; dicrotophos [PMID 28302478]; doxorubicin [PMID 29803840]; fulvestrant [PMID 31601247]; genistein [PMID 16705744, 25136773]; methylarsonous acid [PMID 24625837]; nickel subsulfide [PMID 12760830]; potassium chromate [PMID 22079256]; valproic acid [PMID 23527032].
ATN1 is in a complex with RORA.